Pathway: L-methionine biosynthesis via de novo pathway
Organism: Caenorhabditis elegans

Class: Amino-acid biosynthesis

Sub-pathway: L-methionine from L-homocysteine (MetH route)
Step 1 of 1: Probable methionine synthase, gene metr-1, UniProt Q09582, EC 2.1.1.13
  (6S)-5-methyl-5,6,7,8-tetrahydrofolate + L-homocysteine = (6S)-5,6,7,8-tetrahydrofolate + L-methionine [RHEA:11172]
  Cofactors: methylcob(III)alamin, Zn(2+)
  Function: Catalyzes the transfer of a methyl group from methyl-cobalamin to homocysteine, yielding enzyme-bound cob(I)alamin and methionine. Subsequently, remethylates the cofactor using methyltetrahydrofolate (By similarity).
